Scgb3a1: innate immunity interactions
Curated in InnateDB. Organism: Mus musculus.

- Stat1 interacts with Scgb3a1 (physical association; Scgb3a1 dna). unspecified method, PMID 16237061; electrophoretic mobility supershift assay, macrophage, ascites, PMID 19135978